FUN30 complex
Organism: Saccharomyces cerevisiae S288C
Complex Portal accession: CPX-3297
Assembly: Homodimer

Important roles in heterochromatin silencing and DNA repair. Remodels chromatin at the 5-prime end of genes by sliding promoter-proximal nucleosomes.

Properties: Shares homology with an extended family of Snf2-related ATPases. Fun30 is principally purified as a homodimer with a molecular mass of about 250 kDa.

Gene Ontology: chromatin remodeling (GO:0006338); DNA-dependent ATPase activity (GO:0008094); ATP binding (GO:0005524); DNA helicase activity (GO:0003678); chromatin binding (GO:0003682)

Components:
FUN30 (Chromatin remodeling protein FUN30, UniProt P31380), 2 copies

EC: 3.6.4.12
Rhea reactions: RHEA:13065
Evidence: physical interaction evidence used in manual assertion (ECO:0000353); intact:EBI-9997123
References: PMID 20075079